Pathway figure: TLR/IL-1R signaling pathway
Paper: Interleukin-1 Receptor-Associated Kinase 1 in Cancer Metastasis and Therapeutic Resistance: Mechanistic Insights and Translational Advances. Mariana K. Najjar, et al. Cells. 2024 Oct;13(20). PMC11506742, F1
Candidate Homo sapiens genes, from OCR of the figure and alias matching: MYD88, IRAK4, IRAK1, IRAK2, STAT3, TRAF6

Caption: An overview of the TLR/IL-1R signaling pathway. The TLR/IL-1R pathway is activated following TLR or IL-1R binding to their respective ligands, including PAMPs, DAMPs, LPSs, or cytokines from the IL-1 family. This binding triggers the recruitment of MyD88 and assembly of the myddosome complex, comprising MyD88, IRAK4, IRAK2, and IRAK1. IRAK4 phosphorylates IRAK1, initiating an auto-phosphorylation cascade that results in hyperphosphorylated IRAK1. Hyperphosphorylated IRAK1 then dissociates from the myddosome complex and associates with TRAF6. IRAK-M functions to inhibit the dissociation of IRAK1 from the myddosome. The interaction between IRAK1 and TRAF6 activates the IKK complex, leading to the degradation of IκB, which releases NF-κB for nuclear translocation and transcriptional activity. Additionally, IRAK1 and TRAF6 interaction leads to the assembly of the catalytically active TAK1-TAB complex, which activates the MAPK pathway. In addition to activating the IKK complex, MAPK activates downstream effectors ERK, p38, and JNK, all of which are involved in the transcriptional activation of several inflammatory cytokines through AP-1. Moreover, IRAK1 translocates to the nucleus, where it phosphorylates STAT3 at the serine 727 residue, promoting the IL-10 gene activation. Created with BioRender.com
